Neuraminidase (gene NA, UniProt P16201, HMDBP14297)

Organism: Influenza B virus (B/Oregon/5/80)
EC: 3.2.1.18
Specific function: Catalyzes the removal of terminal sialic acid residues from viral and cellular glycoconjugates. Cleaves off the terminal sialic acids on the glycosylated HA during virus budding to facilitate virus release. Additionally helps virus spread through the circulation by further removing sialic acids from the cell surface. These cleavages prevent self-aggregation and ensure the efficient spread of the progeny virus from cell to cell. Otherwise, infection would be limited to one round of replication. Described as a receptor-destroying enzyme because it cleaves a terminal sialic acid from the cellular receptors. May facilitate viral invasion of the upper airways by cleaving the sialic acid moieties on the mucin of the airway epithelial cells. Likely to plays a role in the budding process through its association with lipid rafts during intracellular transport. May additionally display a raft-association independent effect on budding. Plays a role in the determination of host range restriction on replication and virulence. Sialidase activity in late endosome/lysosome traffic seems to enhance virus replication.
Domains: Neur (PF00064)

Gene Ontology
Biological process: viral budding from plasma membrane; carbohydrate metabolic process
Cellular component: virion membrane; host cell plasma membrane; integral to membrane
Molecular function: exo-alpha-(2->8)-sialidase activity; exo-alpha-(2->6)-sialidase activity; exo-alpha-(2->3)-sialidase activity; metal ion binding

References
PMID 1695410, PMID 16192481